Thiamine diphosphate biosynthesis in Chlorobaculum tepidum (strain ATCC 49652 / DSM 12025 / NBRC 103806 / TLS) (Chlorobium tepidum)

Class: Cofactor biosynthesis

Member: Phosphomethylpyrimidine synthase, gene thiC (CT1442), UniProt Q8KCH9, EC 4.1.99.17
  5-amino-1-(5-phospho-beta-D-ribosyl)imidazole + S-adenosyl-L-methionine = 4-amino-2-methyl-5-(phosphooxymethyl)pyrimidine + CO + 5'-deoxyadenosine + formate + L-methionine + 3 H(+) [RHEA:24840]
  Cofactors: [4Fe-4S] cluster
  Evidence for the pathway: by sequence model
Member: Thiazole synthase, gene thiG (CT0698), UniProt Q8KEJ1, EC 2.8.1.10
  [ThiS sulfur-carrier protein]-C-terminal-Gly-aminoethanethioate + 2-iminoacetate + 1-deoxy-D-xylulose 5-phosphate = [ThiS sulfur-carrier protein]-C-terminal Gly-Gly + 2-[(2R,5Z)-2-carboxy-4-methylthiazol-5(2H)-ylidene]ethyl phosphate + 2 H2O + H(+) [RHEA:26297]
  Location: Cytoplasm
  Evidence for the pathway: by sequence model

Sub-pathway: thiamine phosphate from 4-amino-2-methyl-5-diphosphomethylpyrimidine and 4-methyl-5-(2-phosphoethyl)-thiazole
Step 1 of 1: Thiamine-phosphate synthase, gene thiE (CT1175), UniProt Q8KD79, EC 2.5.1.3
  2-[(2R,5Z)-2-carboxy-4-methylthiazol-5(2H)-ylidene]ethyl phosphate + 4-amino-2-methyl-5-(diphosphooxymethyl)pyrimidine + 2 H(+) = thiamine phosphate + CO2 + diphosphate [RHEA:47844]
  2-(2-carboxy-4-methylthiazol-5-yl)ethyl phosphate + 4-amino-2-methyl-5-(diphosphooxymethyl)pyrimidine + 2 H(+) = thiamine phosphate + CO2 + diphosphate [RHEA:47848]
  4-methyl-5-(2-phosphooxyethyl)-thiazole + 4-amino-2-methyl-5-(diphosphooxymethyl)pyrimidine + H(+) = thiamine phosphate + diphosphate [RHEA:22328]
  Cofactors: Mg(2+)
  Evidence for the pathway: by sequence model
